L3mbtl3 (MGI:MGI:2143628)
Organism: Mus musculus
Type: Gene Ontology causal activity model

Annotated activities:
- L3mbtl3 acts causally upstream of or within myeloid cell differentiation [PMID 15889154]
- L3mbtl3 acts causally upstream of or within granulocyte differentiation (occurs in liver) [PMID 15889154]
- L3mbtl3 acts causally upstream of or within macrophage differentiation (occurs in liver) [PMID 15889154]
- L3mbtl3 acts causally upstream of or within erythrocyte maturation [PMID 15889154]
- L3mbtl3 has protein binding; input Rnf2 [PMID 15889154]
Other statements:
- L3mbtl3 (located in nucleus) [PMID 15889154]